iYS1720: Transport, Outer Membrane
Organism: Salmonella pan-reactome
51 reactions and 18 genes.

1. N-acetylneuraminate transport via diffusion (extracellular to periplasm)
   N-Acetylneuraminate [extracellular space] <-> N-Acetylneuraminate [periplasm]
   Genes: OmpF or OmpC
   Rhea 28994, 28993; MetaNetX MNXR95292

2. Adenosine transport via diffusion (extracellular to periplasm)
   Adenosine [extracellular space] <-> Adenosine [periplasm]
   Genes: Tsx
   MetaNetX MNXR95460

3. Adenosylcobalimin transport via ton system (extermal)
   Adenosylcobalamin [extracellular space] + H+ [periplasm] -> Adenosylcobalamin [periplasm] + H+ [cytosol]
   Genes: BtuB and (TonB and ExbD and ExbB)
   MetaNetX MNXR95472

4. Cobinamide transport via ton system (extermal)
   Cobinamide [extracellular space] + H+ [periplasm] -> Cobinamide [periplasm] + H+ [cytosol]
   Genes: BtuB and (TonB and ExbD and ExbB)
   MetaNetX MNXR96468

5. Cob(1)alamin transport via ton system (extermal)
   Cob(I)alamin [extracellular space] + H+ [periplasm] -> Cob(I)alamin [periplasm] + H+ [cytosol]
   Genes: BtuB and (TonB and ExbD and ExbB)
   MetaNetX MNXR96472

6. Coprogen transport via ton system (extracellular)
   Coprogen [extracellular space] + H+ [periplasm] -> Coprogen [periplasm] + H+ [cytosol]
   Genes: FhuE and (TonB and ExbD and ExbB)
   MetaNetX MNXR96875

7. Deoxycytidine transport via diffusion (extracellular to periplasm)
   Deoxycytidine [extracellular space] <-> Deoxycytidine [periplasm]
   Genes: PhoE or OmpF or OmpN or OmpC
   MetaNetX MNXR97208

8. Fatty acid (dodecanoate) transport via facilitated irreversible diffusion (extracellular to periplasm)
   Dodecanoate (n-C12:0) [extracellular space] -> Dodecanoate (n-C12:0) [periplasm]
   Genes: FadL
   MetaNetX MNXR97211

9. Ferric 2,3-dihydroxybenzoylserine transport via ton system (extracellular)
   Ferric 2,3-dihydroxybenzoylserine [extracellular space] + H+ [periplasm] -> Ferric 2,3-dihydroxybenzoylserine [periplasm] + H+ [cytosol]
   Genes: CirA and (TonB and ExbD and ExbB)
   MetaNetX MNXR99512

10. Fe(III)hydroxamine transport via ton system (extracellular)
   Fe(III)hydroxamate [extracellular space] + H+ [periplasm] -> Fe(III)hydroxamate [periplasm] + H+ [cytosol]
   Genes: FhuA and (TonB and ExbD and ExbB)
   MetaNetX MNXR99521

11. Ferrichrome transport via ton system (extracellular)
   Ferrichrome [extracellular space] + H+ [periplasm] -> Ferrichrome [periplasm] + H+ [cytosol]
   Genes: FhuA and (TonB and ExbD and ExbB)
   MetaNetX MNXR99537

12. Glucose transport via diffusion (extracellular to periplasm)
   D-Glucose [extracellular space] -> D-Glucose [periplasm]
   Genes: LamB
   MetaNetX MNXR100188

13. Guanine transport via diffusion (extracellular to periplasm)
   Guanine [extracellular space] <-> Guanine [periplasm]
   Genes: Tsx
   MetaNetX MNXR100465

14. H2O transport via diffusion (extracellular to periplasm)
   H2O [extracellular space] <-> H2O [periplasm]
   Genes: OmpN or OmpF or OmpC or PhoE or spontaneous or YshA
   Rhea 29668, 29669; MetaNetX MNXR98641

15. Hexadecanoate transport via facilitated irreversible diffusion (extracellular to periplasm)
   Hexadecanoate (n-C16:0) [extracellular space] -> Hexadecanoate (n-C16:0) [periplasm]
   Genes: FadL
   Rhea 45257, 45256; MetaNetX MNXR99101

16. Hexadecenoate transport via facilitated irreversible diffusion (extracellular to periplasm)
   Hexadecenoate (n-C16:1) [extracellular space] -> Hexadecenoate (n-C16:1) [periplasm]
   Genes: FadL
   MetaNetX MNXR99102

17. Inosine transport via diffusion (extracellular to periplasm)
   Inosine [extracellular space] <-> Inosine [periplasm]
   Genes: Tsx
   MetaNetX MNXR100849

18. KDO(2)-lipid IV A transport via vector (periplasm to extracellular)
   KDO(2)-lipid IV(A) [periplasm] -> KDO(2)-lipid IV(A) [extracellular space]
   MetaNetX MNXR100901

19. Maltohexaose transport via diffusion (extracellular to periplasm) irreversible
   Maltohexaose [extracellular space] -> Maltohexaose [periplasm]
   Genes: LamB
   MetaNetX MNXR101354

20. MaltopentaoseMaltotriose transport via diffusion (extracellular to periplasm) irreversible
   Maltopentaose [extracellular space] -> Maltopentaose [periplasm]
   Genes: LamB
   MetaNetX MNXR101356

21. Maltotriose transport via diffusion (extracellular to periplasm) irreversible
   Maltotriose [extracellular space] -> Maltotriose [periplasm]
   Genes: LamB
   MetaNetX MNXR101359

22. MaltotetraoseMaltotriose transport via diffusion (extracellular to periplasm) irreversible
   Maltotetraose [extracellular space] -> Maltotetraose [periplasm]
   Genes: LamB
   MetaNetX MNXR101361

23. MaltoseMaltotriose transport via diffusion (extracellular to periplasm) irreversible
   Maltose [extracellular space] -> Maltose [periplasm]
   Genes: LamB
   Rhea 33173, 33172; MetaNetX MNXR101364

24. Myo-inositol phosphate transport via diffusion (extracellular to periplasm)
   Myo-Inositol hexakisphosphate [extracellular space] -> Myo-Inositol hexakisphosphate [periplasm]
   MetaNetX MNXR101585

25. Octadecanoate transport via facilitated irreversible diffusion (extracellular to periplasm)
   Octadecanoate (n-C18:0) [extracellular space] -> Octadecanoate (n-C18:0) [periplasm]
   Genes: FadL
   Rhea 39807, 39808; MetaNetX MNXR99109

26. Octadecenoate (n-C18:1) transport via facilitated irreversible diffusion (extracellular to periplasm)
   Octadecenoate (n-C18:1) [extracellular space] -> Octadecenoate (n-C18:1) [periplasm]
   Genes: FadL
   Rhea 33658, 33655; MetaNetX MNXR99110

27. Protoheme transport irreversible out via diffusion (periplasm to extracellular)
   Protoheme [periplasm] -> Protoheme [extracellular space]
   MetaNetX MNXR102625

28. Tetradecanoate transport via facilitated irreversible diffusion (extracellular to periplasm)
   Tetradecanoate (n-C14:0) [extracellular space] -> Tetradecanoate (n-C14:0) [periplasm]
   Genes: FadL
   MetaNetX MNXR99092

29. Tetradecenoate transport via facilitated irreversible diffusion (extracellular to periplasm)
   Tetradecenoate (n-C14:1) [extracellular space] -> Tetradecenoate (n-C14:1) [periplasm]
   Genes: FadL
   MetaNetX MNXR99096

30. Uridine transport via diffusion (extracellular to periplasm)
   Uridine [extracellular space] <-> Uridine [periplasm]
   Genes: Tsx
   MetaNetX MNXR105165

31. Ferrioxamine G fe transport via ton system extermal
   Ferrioxamine-G-fe [extracellular space] + H+ [periplasm] -> Ferrioxamine-G-fe [periplasm] + H+ [cytosol]
   Genes: FoxA and (TonB and ExbD and ExbB)
   MetaNetX MNXR99578

32. Ferrioxamine B fe transport via diffusion extracellular to periplasm
   Ferrioxamine-B-fe [extracellular space] <-> Ferrioxamine-B-fe [periplasm]
   Genes: FoxA
   MetaNetX MNXR99566

33. Ferrioxamine E fe transport via diffusion extracellular to periplasm
   Ferrioxamine-E-fe [extracellular space] <-> Ferrioxamine-E-fe [periplasm]
   Genes: FoxA
   MetaNetX MNXR99572

34. Chitobiose transport into periplasm
   Chitobiose [extracellular space] -> Chitobiose [periplasm]
   Rhea 35051, 35054; MetaNetX MNXR96716

35. Nicotinamide riboside transport into periplasm
   N Ribosylnicotinamide [extracellular space] -> N Ribosylnicotinamide [periplasm]
   Rhea 33166, 33165; MetaNetX MNXR104059

36. O-antigen unit (O5) translocase
   Undecaprenyl diphosphate galactose-rhamnose-mannose-abequose-acetyl [periplasm] -> Undecaprenyl diphosphate galactose-rhamnose-mannose-abequose-acetyl [extracellular space]
   MetaNetX MNXR102111

37. Tricarballylate transport into periplasm
   Tricarballylate [extracellular space] -> Tricarballylate [periplasm]
   MetaNetX MNXR104738

38. Trithionate transport
   Trithionate [extracellular space] -> Trithionate [periplasm]
   MetaNetX MNXR104975

39. O-antigen translocase
   Undecaprenyl diphosphate galactose-rhamnose-mannose-abequose [periplasm] -> Undecaprenyl diphosphate galactose-rhamnose-mannose-abequose [extracellular space]
   MetaNetX MNXR102110 Closed in the default model.

40. 4-hydroxy-L-threonine transport
   4-Hydroxy-L-threonine [extracellular space] <-> 4-Hydroxy-L-threonine [periplasm]
   Genes: PhoE or OmpF or OmpN or OmpC
   MetaNetX MNXR95025

41. L-gulonate transport
   L-gulonate [extracellular space] <-> L-gulonate [periplasm]
   Genes: PhoE or OmpF or OmpN or OmpC
   MetaNetX MNXR100474

42. 1-deoxy-d-xyluose transport
   1-deoxy-D-xylulose [extracellular space] <-> 1-deoxy-D-xylulose [periplasm]
   Genes: PhoE or OmpF or OmpN or OmpC
   Rhea 28449, 28448; MetaNetX MNXR97833

43. Salmochelin S4 Fe III transport via ton system extracellular
   H+ [periplasm] + Salmochelin-S4-Fe-III [extracellular space] -> H+ [cytosol] + Salmochelin-S4-Fe-III [periplasm]
   Genes: (FepA or CirA or IroN) and (TonB and ExbD and ExbB)
   MetaNetX MNXR104258

44. O-antigen translocase min
   Undecaprenyl diphosphate galactose-rhamnose-mannose min [periplasm] -> Undecaprenyl diphosphate galactose-rhamnose-mannose min [extracellular space]

45. Aerobactin secretion (to extracellular)
   Aerobactin minus Fe3 [periplasm] + H+ [periplasm] -> Aerobactin minus Fe3 [extracellular space] + H+ [cytosol]
   MetaNetX MNXR95929

46. Aerobactin transport via ton system (extracellular)
   Aerobactin [extracellular space] + H+ [periplasm] -> Aerobactin [periplasm] + H+ [cytosol]
   MetaNetX MNXR95930

47. Deoxyadenosine transport via diffusion (extracellular to periplasm)
   Deoxyadenosine [extracellular space] <-> Deoxyadenosine [periplasm]
   Genes: Tsx
   MetaNetX MNXR97081

48. Deoxyuridine transport via diffusion (extracellular to periplasm)
   Deoxyuridine [extracellular space] <-> Deoxyuridine [periplasm]
   Genes: Tsx
   MetaNetX MNXR97819

49. Fe-enterobactin transport via ton system (extracellular)
   Fe-enterobactin [extracellular space] + H+ [periplasm] -> Fe-enterobactin [periplasm] + H+ [cytosol]
   Genes: FepA and (TonB and ExbD and ExbB)
   MetaNetX MNXR99549

50. Ferroxamine transport via ton system (extracellular)
   Generic ferrioxamine-Fe-III [extracellular space] + H+ [periplasm] -> Generic ferrioxamine-Fe-III [periplasm] + H+ [cytosol]
   Genes: FhuA and (TonB and ExbD and ExbB)
   MetaNetX MNXR143102

51. 1,4-alpha-D-glucan transport via diffusion (extracellular to periplasm) irreversible, EC 2.4.1.161
   1,4-alpha-D-glucan [extracellular space] -> 1,4-alpha-D-glucan [periplasm]
   Genes: LamB
   MetaNetX MNXR94694